3-(Allyloxy)estra-1,3,5(10)-triene-16beta,17beta-diol
KEGG compound C15443
Also called: 3-(2-Propenyloxy)estra-1,3,5(10)-triene-16beta,17beta-diol

## Properties
Formula: C21H28O3
Exact mass: 328.2038
Mol weight: 328.4452

## Cross-references
PubChem: 17396440
ChEBI: 79941
NIKKAJI: J2.794.467A
